Organism: Pseudomonas putida (strain ATCC 47054 / DSM 6125 / CFBP 8728 / NCIMB 11950 / KT2440)

Member: Elongation factor P, gene efp (PP_1858), UniProt Q88LS0
  Location: Cytoplasm
  Function: Involved in peptide bond synthesis. Stimulates efficient translation and peptide-bond synthesis on native or reconstituted 70S ribosomes in vitro. Probably functions indirectly by altering the affinity of the ribosome for aminoacyl-tRNA, thus increasing their reactivity as acceptors for peptidyl transferase.
  Evidence for the pathway: by sequence model

Pathway: polypeptide chain elongation (protein biosynthesis) in Pseudomonas putida (strain ATCC 47054 / DSM 6125 / CFBP 8728 / NCIMB 11950 / KT2440).
